Reaction: L-Alanine + (S)-Methylmalonate semialdehyde <-> Pyruvate + L-3-Amino-isobutanoate (SABIO-RK)